MNXR171153: reaction in the MetaNetX namespace

Reaction: glyoxylate + octanamide = N-octanoyl-(2S)-hydroxyglycine
Mass and charge balanced.
Compounds:
- glyoxylate (MNXM69; chebi:36655), C2HO3, charge -1, SMILES O=CC(=O)[O-]
- octanamide (MNXM746795; chebi:142682), C8H17NO, charge 0, SMILES CCCCCCCC(N)=O
- N-octanoyl-(2S)-hydroxyglycine (MNXM746798; chebi:142691), C10H18NO4, charge -1, SMILES CCCCCCCC(=O)N[C@@H](O)C(=O)[O-]

The same reaction in each source database:
- Rhea 58616: N-octanoyl-(2S)-hydroxyglycine = octanamide + glyoxylate
